# Japanese angelica root (JP18)
KEGG drug D06768
Also called: Powdered japanese angelica root (JP18)

[Properties]
- Source: Angelica acutiloba, Angelica gigas, Angelica sinensis
- Component: Ligustilide, Butylidene phthalide, Butylphthalide, Sedanonic acid lactone, Safrole, Isosafrole, Bergaptene, p-Cymene, Falcarinol, Falcarindiol, Scopoletin, Umbelliferone, Vanillic acid, Choline, Polysaccharide, beta-carboline derivative, Senkyunolide E, F, H, I, Angeloylsenkyunolide F, Isopimpinellin, Xanthotoxin, Carvacrol, o-Valerophenone carboxylic acid, Falcarinolone, Tokinolide A, B, Levistolide A, Ferulate, Caffeate, Sitosterol, Nicotinate, Vitamin B12, Folinic acid, Biotin

[Efficacy]
- Analeptic, Analgesic, Blood replenishment, Sedative

[Classification]
- Therapeutic category of drugs in Japan > 5  Crude drugs and Chinese medicine formulations > 51  Crude drugs > 510  Crude drugs > 5100  Crude drugs
- Classification of Japanese OTC drugs > Agents for nervous and sensory systems > 04 Sedative hypnotic agents
- Classification of Japanese OTC drugs > Agents for circulatory system and blood > 24 Anemia drugs
- Classification of Japanese OTC drugs > Drugs for women > 49 Drugs for women's health
- Classification of Japanese OTC drugs > Agents for integumentary system > 57 Analgesic, antipruritic, astringent, and anti-inflammatory remedies (incl. gel patches)
- Risk category of Japanese OTC drugs > Third-class OTC drugs > Crude drugs > Japanese angelica root
- Traditional Chinese Medicine in Japan > Crude drugs > Drugs for blood > Drugs for replenishing blood
- Traditional Chinese Medicine in Japan > Crude drugs > Drugs for external use > Drugs for external use
- Crude drugs > Dicot plants: asterids > Apiaceae (carrot family)
- Drugs listed in the Japanese Pharmacopoeia > Crude drugs

[Comment]
- Apiaceae (carrot family) Angelica root
- Major component: Ligustilide
- Therapeutic category: 5100
- Product: D06768<JP>

[Cross-references]
- PubChem: 47208419
